Organism: Mus musculus

Ligands in cell-cell communication lists:
1. Il16 (Pro-interleukin-16): listed by Baccin 2020, Cain 2020, CellTalkDB, LIANA mouse consensus, OmniPath ligrecextra, Skelly 2018; Interleukin; secreted ligand; curators' verdict: not expressed; PMID 10479680

Receptor: Kcna3
Protein name: Potassium voltage-gated channel subfamily A member 3